Organism: Pseudomonas aeruginosa PAO1
Location: Cell inner membrane; Multi-pass membrane protein
General function: Involved in arsenite transmembrane transporter activity
Specific function: Involved in arsenical resistance. Thought to form the channel of an arsenite pump

## Metabolites
Adenosine triphosphate; ADP; Arsenite; Hydrogen ion; Phosphate; Water

## Gene Ontology
Component: cell part; integral to membrane; intrinsic to membrane; membrane part
Function: anion transmembrane transporter activity; arsenite transmembrane transporter activity; inorganic anion transmembrane transporter activity; ion transmembrane transporter activity; substrate-specific transmembrane transporter activity; transmembrane transporter activity; transporter activity

Protein: Arsenical pump membrane protein (arsB, PA2278); also called Arsenic efflux pump protein